(2E)-2-butylidene-4-hydroxy-5-methyl-3(2H)-furanone (cpd22602) in ModelSEED biochemistry

formula C9H12O3, charge 0, mass 168.0; SMILES CCC/C=C1/OC(C)=C(O)C1=O; InChIKey JJPKPKGALPXILL-FNORWQNLSA-N

Synonyms: BDHMF

MetaCyc CPD-10208

Formed in:
- H+ + Butanal + 4-hydroxy-5-methyl-3-2H-furanone => H2O + (2E)-2-butylidene-4-hydroxy-5-methyl-3(2H)-furanone (rxn25667)
Consumed in:
- NADPH + (2E)-2-butylidene-4-hydroxy-5-methyl-3(2H)-furanone <=> NADP + 2-butyl-4-hydroxy-5-methyl-3(2H)-furanone (rxn25670, EC 1.3.1.105)